MNXR116981: caffeine N1-demethylase (NADH)

Reaction: formaldehyde (MNXM1364673) + NAD(P) (MNXM137) + theobromine (MNXM905) + H2O (WATER) = NAD(P)H (MNXM162231) + caffeine (MNXM680) + O2 (MNXM735438)
Not balanced or not checked.
Compounds:
- formaldehyde (MNXM1364673; chebi:16842), CH2O, charge 0, SMILES [H]C([H])=O
- NAD(P) (MNXM137; metacycM:NAD-P-OR-NOP), C21H25N7O14P2*, charge -1, SMILES [*]O[C@@H]1[C@H](O)[C@@H](COP(=O)([O-])OP(=O)([O-])OC[C@H]2O[C@@H]([N+]3=CC=CC(C(N)=O)=C3)[C@H](O)[C@@H]2O)O[C@H]1N1C=NC2=C(N)N=CN=C21
- theobromine (MNXM905; chebi:28946), C7H8N4O2, charge 0, SMILES CN1C=NC2=C1C(=O)NC(=O)N2C
- H2O (WATER; mnx:WATER), H2O, charge 0, SMILES [H]O[H]
- NAD(P)H (MNXM162231; metacycM:NADH-P-OR-NOP), C21H26N7O14P2*, charge -2, SMILES [*]O[C@@H]1[C@H](O)[C@@H](COP(=O)([O-])OP(=O)([O-])OC[C@H]2O[C@@H](N3C=CCC(C(N)=O)=C3)[C@H](O)[C@@H]2O)O[C@H]1N1C=NC2=C1N=CN=C2N
- caffeine (MNXM680; chebi:27732), C8H10N4O2, charge 0, SMILES CN1C=NC2=C1C(=O)N(C)C(=O)N2C
- O2 (MNXM735438; chebi:15379), O2, charge 0, SMILES O=O
EC numbers: 1.14.13.178 (methylxanthine N(1)-demethylase)

The same reaction in each source database:
- MetaCyc RXN-11513 (caffeine N1-demethylase (NADH)): caffeine + NAD(P)H + dioxygen + H+ => theobromine + NAD(P)+ + formaldehyde + H2O
- ModelSEED rxn46029 (caffeine N1-demethylase (NADH)): O2 + H+ + Caffeine + NADH-P-OR-NOP = H2O + Formaldehyde + Theobromine + NAD-P-OR-NOP
